MNXR156933: Exchange of N(Tele)-Methylhistaminium

Reaction: N(tau)-methylhistamine [side 1] = N(tau)-methylhistamine [side 2]
Mass and charge balanced. Transport between compartments.
Compounds:
- N(tau)-methylhistamine (MNXM733449; chebi:58600), C6H12N3, charge 1, SMILES CN1C=NC(CC[NH3+])=C1

The same reaction in each source database:
- BiGG EX_mhista_e (Exchange of N(Tele)-Methylhistaminium): N-Methylhistamine [model boundary] = N-Methylhistamine [extracellular]
- BiGG MHISTAte (Facilitated Diffusion Through Uniport Oct1 into Extracellular Space): N-Methylhistamine [extracellular] = N-Methylhistamine [cytosol]
- VMH MHISTAte: N(tele)-methylhistaminium [cytosol] => N(tele)-methylhistaminium [extracellular]
